IdeR regulon
Dorea formicigenerans ATCC 27755, RegPrecise 3

Biological process: Iron homeostasis
Effector: Iron ion, (Fe2+)
Regulator family: DtxR
Regulator locus tag: DORFOR_00462
Regulog: IdeR - Clostridia-3
Regulator type: Transcription factor
Regulation mode: repressor
Size: 2 genes in 1 operons
Method: comparative genomics reconstruction; positions are relative to the first gene's start codon

Regulated operons:
- COG1132-COG1132-2. Site: GTGGTTAGATTAAGCTAACCCA at -55 (score 4.8). Genes: COG1132 (DORFOR_03080): ABC-type multidrug transport system, ATPase and permease components; COG1132-2 (DORFOR_03079): ABC-type multidrug transport system, ATPase and permease components.
